Transport (pathway) (part 2 of 10)

ModelSEED model template for mycobacteria. Each reaction is followed by the functional roles that bring it into a model.

Cytidine [inside] <=> Cytidine [outside] (rxn08290; gapfilling)
Deoxyadenosine [inside] <=> Deoxyadenosine [outside] (rxn08293; gapfilling)
D-Alanine [inside] <=> D-Alanine [outside] (rxn08302; gapfilling)
H2O [inside] + ATP [inside] + meso-2,6-Diaminopimelate [outside] <=> ADP [inside] + Phosphate [inside] + H+ [inside] + meso-2,6-Diaminopimelate [inside] (rxn08304; gapfilling)
Decanoate [inside] <=> Decanoate [outside] (rxn08314; gapfilling)
Deoxycytidine [inside] <=> Deoxycytidine [outside] (rxn08317; gapfilling)
ddca [inside] <=> ddca [outside] (rxn08318; gapfilling)
H+ [outside] + Deoxyguanosine [outside] <=> H+ [inside] + Deoxyguanosine [inside] (rxn08323; conditional)
  requires: Nucleoside permease NupC OR Nucleoside permease nupG
H+ [outside] + Deoxyinosine [outside] <=> H+ [inside] + Deoxyinosine [inside] (rxn08343; conditional)
  requires: Nucleoside permease NupC OR Nucleoside permease nupG
H+ [outside] + D-Lactate [outside] <=> H+ [inside] + D-Lactate [inside] (rxn08350; gapfilling)
DMSO [inside] + Menaquinol 8 [outside] <=> H2O [inside] + Methyl sulfide [inside] + Menaquinone 8 [outside] (rxn08355; gapfilling)
DMSO [inside] + 2-Demethylmenaquinol 8 [outside] <=> H2O [inside] + Methyl sulfide [inside] + 2-Demethylmenaquinone 8 [outside] (rxn08357; gapfilling)
Methyl sulfide [inside] <=> Methyl sulfide [outside] (rxn08359; gapfilling)
D-Serine [inside] <=> D-Serine [outside] (rxn08373; gapfilling)
H+ [outside] + Deoxyuridine [outside] <=> H+ [inside] + Deoxyuridine [inside] (rxn08376; conditional)
  requires: Nucleoside permease NupC OR Nucleoside permease nupG
Deoxyuridine [inside] <=> Deoxyuridine [outside] (rxn08377; gapfilling)
Aminoethanol [inside] <=> Aminoethanol [outside] (rxn08424; gapfilling)
H+ [outside] + Ethanol [outside] <=> H+ [inside] + Ethanol [inside] (rxn08427; gapfilling)
Ethanol [inside] <=> Ethanol [outside] (rxn08428; gapfilling)
Fe+2 [inside] <=> Fe+2 [outside] (rxn08475; gapfilling)
Phosphoenolpyruvate [inside] + D-Fructose [outside] <=> Pyruvate [inside] + D-fructose-6-phosphate [inside] (rxn08535; gapfilling)
D-Fructose [inside] <=> D-Fructose [outside] (rxn08537; gapfilling)
2 H+ [outside] + Fumarate [outside] <=> 2 H+ [inside] + Fumarate [inside] (rxn08542; conditional)
  requires: Aerobic C4-dicarboxylate transporter for fumarate, L-malate, D-malate, succunate, aspartate
3 H+ [outside] + Fumarate [outside] <=> 3 H+ [inside] + Fumarate [inside] (rxn08543; gapfilling)
Fumarate [inside] <=> Fumarate [outside] (rxn08544; gapfilling)
Glycerophosphocholine [inside] <=> Glycerophosphocholine [outside] (rxn08554; gapfilling)
sn-glycero-3-Phospho-1-inositol [inside] <=> sn-glycero-3-Phospho-1-inositol [outside] (rxn08564; gapfilling)
H+ [outside] + D-Galactonate [outside] <=> H+ [inside] + D-Galactonate [inside] (rxn08578; conditional)
  requires: D-galactonate transporter
D-Mucic acid [inside] <=> D-Mucic acid [outside] (rxn08581; gapfilling)
Galactose [inside] <=> Galactose [outside] (rxn08585; gapfilling)
H2O [inside] + D-Glucose [inside] + Ubiquinone-8 [outside] => H+ [inside] + GLCN [inside] + Ubiquinol-8 [outside] (rxn08608; conditional)
  requires: Soluble aldose sugar dehydrogenase, PQQ-dependent (EC 1.1.5.-) OR Glucose dehydrogenase, PQQ-dependent (EC 1.1.5.2)
GLCN [inside] <=> GLCN [outside] (rxn08610; gapfilling)
D-Glucarate [inside] <=> D-Glucarate [outside] (rxn08614; gapfilling)
D-Glucose [inside] <=> D-Glucose [outside] (rxn08617; gapfilling)
L-Glutamine [inside] <=> L-Glutamine [outside] (rxn08625; gapfilling)
L-Glutamate [inside] <=> L-Glutamate [outside] (rxn08633; gapfilling)
D-Glyceraldehyde [inside] <=> D-Glyceraldehyde [outside] (rxn08635; gapfilling)
BET [inside] <=> BET [outside] (rxn08639; gapfilling)
Phosphate [inside] + Glycerol-3-phosphate [outside] <=> Phosphate [outside] + Glycerol-3-phosphate [inside] (rxn08642; gapfilling)
Glycerol-3-phosphate [inside] <=> Glycerol-3-phosphate [outside] (rxn08643; gapfilling)
H+ [outside] + Glycerate [outside] <=> H+ [inside] + Glycerate [inside] (rxn08644; gapfilling)
Glycolate [inside] <=> Glycolate [outside] (rxn08653; gapfilling)
Glycine [outside] + Na+ [outside] <=> Glycine [inside] + Na+ [inside] (rxn08661; conditional)
  requires: Na(+)-linked D-alanine glycine permease
Guanosine [inside] <=> Guanosine [outside] (rxn08672; gapfilling)
Oxidized glutathione [inside] <=> Oxidized glutathione [outside] (rxn08674; gapfilling)
GTP [inside] <=> GTP [outside] (rxn08680; gapfilling)
Guanine [inside] <=> Guanine [outside] (rxn08682; gapfilling)
H2S [inside] <=> H2S [outside] (rxn08689; gapfilling)
H2 [inside] <=> H2 [outside] (rxn08691; gapfilling)
H+ [outside] + 3-Coumaric acid [outside] <=> H+ [inside] + 3-Coumaric acid [inside] (rxn08701; gapfilling)
Palmitate [inside] <=> Palmitate [outside] (rxn08704; gapfilling)
hexadecenoate [inside] <=> hexadecenoate [outside] (rxn08705; gapfilling)
H+ [outside] + Hexanoate [outside] <=> H+ [inside] + Hexanoate [inside] (rxn08714; gapfilling)
H2O [inside] + ATP [inside] + Hg2+ [inside] => ADP [inside] + Phosphate [inside] + H+ [inside] + Hg2+ [outside] (rxn08715; conditional)
  requires: Lead, cadmium, zinc and mercury transporting ATPase (EC 3.6.3.3) (EC 3.6.3.5)
L-Histidine [inside] <=> L-Histidine [outside] (rxn08721; gapfilling)
H+ [outside] + Dihydro-3-coumaric acid [outside] <=> H+ [inside] + Dihydro-3-coumaric acid [inside] (rxn08725; gapfilling)
2 H+ [inside] + H2 [inside] + Ubiquinone-8 [inside] => 2 H+ [outside] + Ubiquinol-8 [inside] (rxn08734; conditional)
  requires: (Uptake hydrogenase large subunit (EC 1.12.99.6) AND Uptake hydrogenase small subunit precursor (EC 1.12.99.6)) OR (Ni,Fe-hydrogenase I cytochrome b subunit AND Ni,Fe-hydrogenase III medium subunit AND Formate hydrogenlyase subunit 3 AND Formate hydrogenlyase subunit 2 AND Formate hydrogenlyase subunit 7 AND Cytochrome d ubiquinol oxidase subunit I (EC 1.10.3.-) AND Formate hydrogenlyase subunit 6 AND Formate hydrogenlyase subunit 4 AND Formate hydrogenlyase complex 3 iron-sulfur protein AND Formate hydrogenlyase subunit 5)
2 H+ [inside] + H2 [inside] + Menaquinone 8 [inside] => 2 H+ [outside] + Menaquinol 8 [inside] (rxn08735; conditional)
  requires: Uptake hydrogenase large subunit (EC 1.12.99.6) AND Uptake hydrogenase small subunit precursor (EC 1.12.99.6)
2 H+ [inside] + H2 [inside] + 2-Demethylmenaquinone 8 [inside] => 2 H+ [outside] + 2-Demethylmenaquinol 8 [inside] (rxn08736; conditional)
  requires: Uptake hydrogenase large subunit (EC 1.12.99.6) AND Uptake hydrogenase small subunit precursor (EC 1.12.99.6)
HYXN [inside] <=> HYXN [outside] (rxn08737; gapfilling)
H+ [outside] + L-Idonate [outside] <=> H+ [inside] + L-Idonate [inside] (rxn08742; conditional)
  requires: L-idonate, D-gluconate, 5-keto-D-gluconate transporter
L-Isoleucine [inside] <=> L-Isoleucine [outside] (rxn08747; gapfilling)
H+ [inside] + indol [inside] <=> H+ [outside] + indol [outside] (rxn08750; gapfilling)
H2O [inside] + ATP [inside] + K+ [outside] => ADP [inside] + Phosphate [inside] + H+ [inside] + K+ [inside] (rxn08762; conditional)
  requires: Potassium-transporting ATPase B chain (EC 3.6.3.12) (TC 3.A.3.7.1) OR Potassium-transporting ATPase A chain (EC 3.6.3.12) (TC 3.A.3.7.1) OR Potassium-transporting ATPase C chain (EC 3.6.3.12) (TC 3.A.3.7.1)
H+ [outside] + LACT [outside] <=> H+ [inside] + LACT [inside] (rxn08781; conditional)
  requires: Lactose permease
L-Leucine [inside] <=> L-Leucine [outside] (rxn08786; gapfilling)
L-Lactate [inside] <=> L-Lactate [outside] (rxn08795; gapfilling)
L-Lysine [outside] + H+ [outside] <=> L-Lysine [inside] + H+ [inside] (rxn08854; conditional)
  requires: Lysine-specific permease
L-Lysine [inside] <=> L-Lysine [outside] (rxn08856; gapfilling)
2 H+ [outside] + L-Malate [outside] <=> 2 H+ [inside] + L-Malate [inside] (rxn08865; conditional)
  requires: Aerobic C4-dicarboxylate transporter for fumarate, L-malate, D-malate, succunate, aspartate
3 H+ [outside] + L-Malate [outside] <=> 3 H+ [inside] + L-Malate [inside] (rxn08866; gapfilling)
L-Malate [inside] <=> L-Malate [outside] (rxn08868; gapfilling)
H2O [inside] + ATP [inside] + Maltohexaose [outside] => ADP [inside] + Phosphate [inside] + H+ [inside] + Maltohexaose [inside] (rxn08869; conditional)
  requires: Maltoporin (maltose/maltodextrin high-affinity receptor, phage lambda receptor protein) OR Maltose/maltodextrin ABC transporter, permease protein MalF OR Maltose/maltodextrin ABC transporter, permease protein MalG OR Maltose/maltodextrin transport ATP-binding protein MalK (EC 3.6.3.19) OR Maltose/maltodextrin ABC transporter, substrate binding periplasmic protein MalE
H2O [inside] + ATP [inside] + Maltopentaose [outside] <=> ADP [inside] + Phosphate [inside] + H+ [inside] + Maltopentaose [inside] (rxn08871; gapfilling)
H2O [inside] + ATP [inside] + Maltotetraose [outside] <=> ADP [inside] + Phosphate [inside] + H+ [inside] + Maltotetraose [inside] (rxn08877; gapfilling)
2 Phosphate [inside] + D-mannose-6-phosphate [outside] <=> 2 Phosphate [outside] + D-mannose-6-phosphate [inside] (rxn08879; conditional)
  requires: Hexose phosphate transport protein UhpT
D-Mannose [inside] <=> D-Mannose [outside] (rxn08886; gapfilling)
L-Methionine [inside] <=> L-Methionine [outside] (rxn08920; gapfilling)
H2O [inside] + ATP [inside] + Mg [outside] => ADP [inside] + Phosphate [inside] + H+ [inside] + Mg [inside] (rxn08924; universal)
H+ [outside] + S-Methyl-L-methionine [outside] <=> H+ [inside] + S-Methyl-L-methionine [inside] (rxn08944; gapfilling)
3 H+ [outside] + 2 Na+ [inside] <=> 3 H+ [inside] + 2 Na+ [outside] (rxn08982; gapfilling)
2 H+ [outside] + Na+ [inside] <=> 2 H+ [inside] + Na+ [outside] (rxn08983; gapfilling)
Na+ [inside] <=> Na+ [outside] (rxn08985; gapfilling)
H+ [outside] + Ni2+ [inside] <=> H+ [inside] + Ni2+ [outside] (rxn08990; gapfilling)
Ni2+ [inside] <=> Ni2+ [outside] (rxn08991; gapfilling)
Nicotinamide ribonucleotide [outside] <=> Nicotinamide ribonucleotide [inside] (rxn08995; conditional)
  requires: Ribosyl nicotinamide transporter, PnuC-like
H2O [inside] + Nicotinamide ribonucleotide [outside] <=> H+ [inside] + ribose-5-phosphate [inside] + Nicotinamide [inside] (rxn08996; gapfilling)
Nitrite [inside] <=> Nitrite [outside] (rxn08999; conditional)
  requires: Nitrite extrusion protein NarK
H+ [outside] + Nitrate [inside] + Ubiquinol-8 [inside] => H2O [inside] + Nitrite [inside] + Ubiquinone-8 [inside] (rxn09001; conditional)
  requires: Assimilatory nitrate reductase large subunit (EC:1.7.99.4) OR (Respiratory nitrate reductase delta chain (EC 1.7.99.4) AND Respiratory nitrate reductase beta chain (EC 1.7.99.4) AND Respiratory nitrate reductase gamma chain (EC 1.7.99.4) AND Respiratory nitrate reductase alpha chain (EC 1.7.99.4)) OR Periplasmic nitrate reductase precursor (EC 1.7.99.4) OR Respiratory nitrate reductase subunit, conjectural (EC 1.7.99.4) OR (Nitrate reductase cytochrome c550-type subunit AND Polyferredoxin NapH (periplasmic nitrate reductase) AND Ferredoxin-type protein NapG (periplasmic nitrate reductase) AND Cytochrome c-type protein NapC)
H+ [outside] + Nitrate [inside] + Menaquinol 8 [inside] <=> H2O [inside] + Nitrite [inside] + Menaquinone 8 [inside] (rxn09003; conditional)
  requires: Nitrite reductase [NAD(P)H] large subunit (EC 1.7.1.4) OR Assimilatory nitrate reductase large subunit (EC:1.7.99.4) OR (Respiratory nitrate reductase delta chain (EC 1.7.99.4) AND Respiratory nitrate reductase beta chain (EC 1.7.99.4) AND Respiratory nitrate reductase gamma chain (EC 1.7.99.4) AND Respiratory nitrate reductase alpha chain (EC 1.7.99.4)) OR Periplasmic nitrate reductase precursor (EC 1.7.99.4) OR Respiratory nitrate reductase subunit, conjectural (EC 1.7.99.4)
Nitrite [inside] + Nitrate [outside] <=> Nitrite [outside] + Nitrate [inside] (rxn09004; gapfilling)
Nitrate [inside] <=> Nitrate [outside] (rxn09005; gapfilling)
NO [inside] <=> NO [outside] (rxn09008; gapfilling)
ocdca [inside] <=> ocdca [outside] (rxn09034; gapfilling)
octadecenoate [inside] <=> octadecenoate [outside] (rxn09035; gapfilling)
Ornithine [inside] <=> Ornithine [outside] (rxn09048; conditional)
  requires: Ornithine transporter
Orotate [inside] <=> Orotate [outside] (rxn09050; gapfilling)
H+ [outside] + alpha-Tolualdehyde [outside] <=> H+ [inside] + alpha-Tolualdehyde [inside] (rxn09060; gapfilling)
alpha-Tolualdehyde [inside] <=> alpha-Tolualdehyde [outside] (rxn09061; gapfilling)
Phenethylamine [inside] <=> Phenethylamine [outside] (rxn09080; gapfilling)
Heme [outside] <=> Heme [inside] (rxn09116; gapfilling)
L-Phenylalanine [inside] <=> L-Phenylalanine [outside] (rxn09118; gapfilling)
PAN [outside] + Na+ [outside] <=> PAN [inside] + Na+ [inside] (rxn09165; conditional)
  requires: Pantothenate:Na+ symporter (TC 2.A.21.1.1)
Propionate [inside] <=> Propionate [outside] (rxn09172; gapfilling)
H+ [outside] + Phenylpropanoate [outside] <=> H+ [inside] + Phenylpropanoate [inside] (rxn09182; conditional)
  requires: Probable 3-phenylpropionic acid transporter
L-Proline [inside] <=> L-Proline [outside] (rxn09193; conditional)
  requires: L-Proline/Glycine betaine transporter ProP
Ornithine [inside] + Putrescine [outside] <=> Ornithine [outside] + Putrescine [inside] (rxn09214; conditional)
  requires: Putrescine/proton symporter, putrescine/ornithine antiporter PotE
Putrescine [inside] <=> Putrescine [outside] (rxn09216; gapfilling)
Pyruvate [inside] <=> Pyruvate [outside] (rxn09218; gapfilling)
Phosphoenolpyruvate [inside] + Sorbitol [outside] <=> Pyruvate [inside] + D-glucitol 6-phosphate [inside] (rxn09242; conditional)
  requires: PTS system, glucitol/sorbitol-specific IIC component (EC 2.7.1.69) AND Phosphoenolpyruvate-protein phosphotransferase of PTS system (EC 2.7.3.9) AND Phosphocarrier protein of PTS system AND PTS system, glucitol/sorbitol-specific IIB component and second of two IIC components (EC 2.7.1.69) AND PTS system, glucitol/sorbitol-specific IIA component (EC 2.7.1.69)
Sorbitol [inside] <=> Sorbitol [outside] (rxn09243; gapfilling)
L-Serine [outside] + Na+ [outside] <=> L-Serine [inside] + Na+ [inside] (rxn09247; gapfilling)
L-Serine [inside] <=> L-Serine [outside] (rxn09248; gapfilling)
H+ [outside] + Shikimate [outside] <=> H+ [inside] + Shikimate [inside] (rxn09256; gapfilling)
Sulfite [inside] <=> Sulfite [outside] (rxn09260; gapfilling)
Spermidine [inside] <=> Spermidine [outside] (rxn09266; gapfilling)
Succinate [inside] + Fumarate [outside] <=> Succinate [outside] + Fumarate [inside] (rxn09273; gapfilling)
Succinate [inside] + Tartrate [outside] <=> Succinate [outside] + Tartrate [inside] (rxn09283; gapfilling)
Taurine [inside] <=> Taurine [outside] (rxn09286; gapfilling)
Thymidine [inside] <=> Thymidine [outside] (rxn09299; gapfilling)
Thiamin [inside] <=> Thiamin [outside] (rxn09300; gapfilling)
H+ [outside] + L-Threonine [inside] <=> H+ [inside] + L-Threonine [outside] (rxn09304; gapfilling)
L-Threonine [outside] + Na+ [outside] <=> L-Threonine [inside] + Na+ [inside] (rxn09306; gapfilling)
L-Threonine [inside] <=> L-Threonine [outside] (rxn09307; gapfilling)
H+ [outside] + Thymine [inside] <=> H+ [inside] + Thymine [outside] (rxn09308; gapfilling)
H+ [inside] + (CH3)3NO [inside] + Menaquinol 8 [outside] <=> H2O [inside] + (CH3)3N [inside] + Menaquinone 8 [outside] (rxn09314; conditional)
  requires: Cytochrome c-type protein TorC OR Trimethylamine-N-oxide reductase (EC 1.6.6.9) OR Cytochrome c-type protein TorY
H+ [inside] + (CH3)3NO [inside] + 2-Demethylmenaquinol 8 [outside] <=> H2O [inside] + (CH3)3N [inside] + 2-Demethylmenaquinone 8 [outside] (rxn09316; conditional)
  requires: Cytochrome c-type protein TorC OR Trimethylamine-N-oxide reductase (EC 1.6.6.9) OR Cytochrome c-type protein TorY
Myristic acid [inside] <=> Myristic acid [outside] (rxn09331; gapfilling)
L-Tyrosine [inside] <=> L-Tyrosine [outside] (rxn09339; gapfilling)
Uracil [inside] <=> Uracil [outside] (rxn09366; gapfilling)
Uridine [inside] <=> Uridine [outside] (rxn09372; gapfilling)
XAN [inside] <=> XAN [outside] (rxn09378; gapfilling)
Xylose [inside] <=> Xylose [outside] (rxn09385; gapfilling)
H2O [inside] + ATP [inside] + Zn2+ [inside] <=> ADP [inside] + Phosphate [inside] + Zn2+ [outside] + H+ [inside] (rxn09388; gapfilling)
Zn2+ [inside] + H+ [outside] <=> Zn2+ [outside] + H+ [inside] (rxn09389; gapfilling)
5,7,22,24(28)-Ergostatetraenol [inside] <=> 5,7,22,24(28)-Ergostatetraenol [outside] (rxn09645; gapfilling)
Ergosterol [outside] <=> Ergosterol [inside] (rxn09646; gapfilling)
Zymosterol [outside] <=> Zymosterol [inside] (rxn09649; gapfilling)
Xylitol [outside] <=> Xylitol [inside] (rxn09651; gapfilling)
2 H+ [outside] + Urea [outside] <=> 2 H+ [inside] + Urea [inside] (rxn09653; gapfilling)
H+ [outside] + TRHL [outside] <=> H+ [inside] + TRHL [inside] (rxn09655; gapfilling)
H+ [outside] + Sucrose [outside] <=> H+ [inside] + Sucrose [inside] (rxn09658; gapfilling)
Spermine [outside] <=> Spermine [inside] (rxn09659; gapfilling)
H+ [outside] + Spermidine [outside] <=> H+ [inside] + Spermidine [inside] (rxn09660; gapfilling)
H+ [outside] + D-Ribose [outside] <=> H+ [inside] + D-Ribose [inside] (rxn09663; gapfilling)
H+ [outside] + Peptide [outside] <=> H+ [inside] + Peptide [inside] (rxn09664; gapfilling)
Adenosine 3-5-bisphosphate [outside] <=> Adenosine 3-5-bisphosphate [inside] (rxn09665; gapfilling)
octadecynoate [outside] <=> octadecynoate [inside] (rxn09667; gapfilling)
H+ [outside] + Nicotinamide ribonucleotide [outside] <=> H+ [inside] + Nicotinamide ribonucleotide [inside] (rxn09670; gapfilling)
L-Methionine [outside] + H+ [outside] <=> L-Methionine [inside] + H+ [inside] (rxn09672; gapfilling)
H+ [outside] + Maltose [outside] <=> H+ [inside] + Maltose [inside] (rxn09673; gapfilling)
L-Glutamine [outside] + H+ [outside] <=> L-Glutamine [inside] + H+ [inside] (rxn09678; gapfilling)
Glycolaldehyde [outside] <=> Glycolaldehyde [inside] (rxn09680; gapfilling)
H+ [outside] + D-Fructose [outside] <=> H+ [inside] + D-Fructose [inside] (rxn09681; gapfilling)
TTP [outside] <=> TTP [inside] (rxn09686; gapfilling)
H+ [outside] + 7-8-Diaminononanoate [outside] <=> H+ [inside] + 7-8-Diaminononanoate [inside] (rxn09689; gapfilling)
H+ [outside] + L-Cysteine [outside] <=> H+ [inside] + L-Cysteine [inside] (rxn09690; gapfilling)
H+ [outside] + BIOT [outside] <=> H+ [inside] + BIOT [inside] (rxn09693; gapfilling)
H+ [outside] + 8-Amino-7-oxononanoate [outside] <=> H+ [inside] + 8-Amino-7-oxononanoate [inside] (rxn09701; gapfilling)
H+ [outside] + 5-Aminolevulinate [outside] <=> H+ [inside] + 5-Aminolevulinate [inside] (rxn09702; gapfilling)
Indoleacetaldehyde [inside] <=> Indoleacetaldehyde [outside] (rxn09742; gapfilling)
2-Isopropylmalate [inside] <=> 2-Isopropylmalate [outside] (rxn09801; gapfilling)
Glyoxalate [inside] <=> Glyoxalate [outside] (rxn09839; gapfilling)
0.5 O2 [inside] + 2 H+ [inside] + mql7 [inside] <=> H2O [inside] + 2 H+ [outside] + Menaquinone 7 [inside] (rxn10045; gapfilling)
Formate [inside] + 3 H+ [inside] + Menaquinone 8 [inside] <=> CO2 [inside] + 2 H+ [outside] + Menaquinol 8 [inside] (rxn10115; gapfilling)
H+ [outside] + ACTN [outside] <=> H+ [inside] + ACTN [inside] (rxn10426; gapfilling)
H+ [outside] + ALCTT [outside] <=> H+ [inside] + ALCTT [inside] (rxn10438; gapfilling)
H2O [inside] + ATP [inside] + Ca2+ [outside] <=> ADP [inside] + Phosphate [inside] + Ca2+ [inside] + H+ [inside] (rxn10447; gapfilling)
H2O [inside] + ATP [inside] + Cob(I)alamin-HBI [outside] <=> ADP [inside] + Phosphate [inside] + H+ [inside] + Cob(I)alamin-HBI [inside] (rxn10450; gapfilling)
H2O [inside] + ATP [inside] + Cd2+ [outside] <=> ADP [inside] + Phosphate [inside] + H+ [inside] + Cd2+ [inside] (rxn10453; gapfilling)
MTTL [outside] <=> MTTL [inside] (rxn10470; gapfilling)
Methane [outside] <=> Methane [inside] (rxn10471; gapfilling)
CO [inside] <=> CO [outside] (rxn10480; gapfilling)
H+ [outside] + (CH3)2NH [outside] <=> H+ [inside] + (CH3)2NH [inside] (rxn10497; gapfilling)
1.8 H+ [inside] + H2 [outside] + methanophenazine (oxidized) [inside] <=> 1.8 H+ [outside] + methanophenazine (reduced) [inside] (rxn10517; gapfilling)
H2O [inside] + ATP [inside] + K+ [outside] <=> ADP [inside] + Phosphate [inside] + H+ [outside] + K+ [inside] (rxn10558; gapfilling)
H+ [outside] + 4-Hydroxyphenylacetate [outside] <=> H+ [inside] + 4-Hydroxyphenylacetate [inside] (rxn10559; gapfilling)
H+ [inside] + Indoleacetate [inside] <=> H+ [outside] + Indoleacetate [outside] (rxn10560; gapfilling)
Methanol [outside] <=> Methanol [inside] (rxn10570; gapfilling)
H+ [outside] + monomethylamine [outside] <=> H+ [inside] + monomethylamine [inside] (rxn10573; gapfilling)
1.7 Na+ [inside] + CoM [inside] + N5-methyl-tetrahydrosarcinapterin [inside] <=> 1.7 Na+ [outside] + Methyl CoM [inside] + tetrahydrosarcinapterin [inside] (rxn10576; gapfilling)
N2 [outside] <=> N2 [inside] (rxn10577; gapfilling)
H2O [inside] + ATP [inside] + K+ [outside] + Na+ [inside] <=> ADP [inside] + Phosphate [inside] + H+ [inside] + K+ [inside] + Na+ [outside] (rxn10578; gapfilling)
H+ [outside] + PACT [outside] <=> H+ [inside] + PACT [inside] (rxn10587; gapfilling)
H+ [outside] + Sulfite [outside] <=> H+ [inside] + Sulfite [inside] (rxn10604; gapfilling)
S [outside] <=> S [inside] (rxn10605; gapfilling)
H+ [outside] + (CH3)3N [outside] <=> H+ [inside] + (CH3)3N [inside] (rxn10614; gapfilling)
2 Cytochrome c3+ + QH2 <=> 2 Cytochrome c2+ + Q (rxn10811; gapfilling)
H+ [outside] + L-Lactate [inside] <=> H+ [inside] + L-Lactate [outside] (rxn10818; gapfilling)
phenol palmitic acid [outside] <=> phenol palmitic acid [inside] (rxn10819; gapfilling)
K+ [inside] + Na+ [outside] <=> K+ [outside] + Na+ [inside] (rxn10820; gapfilling)
H2O [inside] + ATP [inside] + D-Arabinose [outside] <=> ADP [inside] + Phosphate [inside] + H+ [inside] + D-Arabinose [inside] (rxn10822; gapfilling)
phenol phthiocerol dimycocerosate (Mtb) [inside] <=> phenol phthiocerol dimycocerosate (Mtb) [outside] (rxn10825; gapfilling)
H2CO3 [outside] <=> H2CO3 [inside] (rxn10826; gapfilling)
bimane [inside] <=> bimane [outside] (rxn10830; gapfilling)
H2O [inside] + ATP [inside] + Maltoheptaose [outside] <=> ADP [inside] + Phosphate [inside] + H+ [inside] + Maltoheptaose [inside] (rxn10833; gapfilling)
acetyl-cystine-bimane [inside] <=> acetyl-cystine-bimane [outside] (rxn10835; gapfilling)
phthiocerol dimycocerosate A (Mtb) [inside] <=> phthiocerol dimycocerosate A (Mtb) [outside] (rxn10837; gapfilling)
H2O [inside] + ATP [inside] + TRHL [outside] <=> ADP [inside] + Phosphate [inside] + H+ [inside] + TRHL [inside] (rxn10839; gapfilling)
H2O [inside] + ATP [inside] + Citrate [outside] <=> ADP [inside] + Phosphate [inside] + H+ [inside] + Citrate [inside] (rxn10842; gapfilling)
Nicotinamide [outside] <=> Nicotinamide [inside] (rxn10867; gapfilling)
H2O [inside] + ATP [inside] + L-Serine [outside] <=> ADP [inside] + Phosphate [inside] + L-Serine [inside] + H+ [inside] (rxn10883; gapfilling)
H+ [outside] + Fumarate [inside] <=> H+ [inside] + Fumarate [outside] (rxn10901; gapfilling)
NADPH [inside] + 3 H+ [inside] + Menaquinone6 [inside] <=> NADP [inside] + 2 H+ [outside] + Menaquinol6 [inside] (rxn10910; gapfilling)
Acetamide [outside] <=> Acetamide [inside] (rxn10936; gapfilling)
Acrylamide [outside] <=> Acrylamide [inside] (rxn10941; gapfilling)
2 H+ [inside] + H2 [outside] + Menaquinone6 [inside] <=> 2 H+ [outside] + Menaquinol6 [inside] (rxn10968; gapfilling)
H+ [outside] + Nitrate [inside] <=> H+ [inside] + Nitrate [outside] (rxn10977; gapfilling)
H+ [outside] + Orotate [outside] <=> H+ [inside] + Orotate [inside] (rxn10978; gapfilling)
Pimelate [outside] <=> Pimelate [inside] (rxn10979; gapfilling)
4 H+ [inside] + 2 Cytochrome c3+ [inside] + Menaquinol6 [inside] <=> 4 H+ [outside] + 2 Cytochrome c2+ [inside] + Menaquinone6 [inside] (rxn10990; gapfilling)
Ca2+ [outside] + Citrate [outside] <=> Ca2+ [inside] + Citrate [inside] (rxn11077; gapfilling)
Citrate [outside] + Mg [outside] <=> Citrate [inside] + Mg [inside] (rxn11078; gapfilling)
H+ [outside] + galacturonate [outside] <=> H+ [inside] + D-Galacturonate [inside] (rxn11100; gapfilling)
H+ [outside] + Isoleucine [outside] <=> H+ [inside] + L-Isoleucine [inside] (rxn11110; gapfilling)
H+ [outside] + Lactate [outside] <=> H+ [inside] + Lactate [inside] (rxn11116; gapfilling)
H+ [outside] + Leucine [outside] <=> H+ [inside] + L-Leucine [inside] (rxn11119; gapfilling)
2 H+ [outside] + L-Malate [outside] + Na+ [inside] + Lactate [inside] <=> 2 H+ [inside] + L-Malate [inside] + Na+ [outside] + Lactate [outside] (rxn11137; gapfilling)
Proline [outside] <=> L-Proline [inside] (rxn11167; gapfilling)
H+ [outside] + Valine [outside] <=> H+ [inside] + L-Valine [inside] (rxn11190; gapfilling)
H+ [outside] + DPEP [outside] <=> H+ [inside] + DPEP [inside] (rxn11229; gapfilling)
H+ [outside] + TPEP [outside] <=> H+ [inside] + TPEP [inside] (rxn11230; gapfilling)
H+ [outside] + Ribose [outside] <=> H+ [inside] + D-Ribose [inside] (rxn11277; gapfilling)
ACTN [inside] <=> ACTN [outside] (rxn11319; gapfilling)
ALCTT [inside] <=> ALCTT [outside] (rxn11320; gapfilling)
BDOH [inside] <=> BDOH [outside] (rxn11322; gapfilling)
H+ [outside] + Cysteine [outside] <=> H+ [inside] + L-Cysteine [inside] (rxn11324; gapfilling)
DTYL [inside] <=> DTYL [outside] (rxn11325; gapfilling)
H+ [outside] + Histidine [outside] <=> H+ [inside] + L-Histidine [inside] (rxn11327; gapfilling)
HPL [inside] <=> HPL [outside] (rxn11329; gapfilling)
H+ [outside] + Nicotinamide [outside] <=> H+ [inside] + Nicotinamide [inside] (rxn11334; gapfilling)
PACT [inside] <=> PACT [outside] (rxn11336; gapfilling)
H+ [outside] + Phenylalanine [outside] <=> L-Phenylalanine [inside] + H+ [inside] (rxn11337; gapfilling)
PLCT [inside] <=> PLCT [outside] (rxn11338; gapfilling)
L-Proline [inside] <=> Proline [outside] (rxn11339; gapfilling)
Phosphoenolpyruvate [inside] + Galactose [outside] <=> Pyruvate [inside] + 6-Phospho-D-galactose [inside] (rxn11342; gapfilling)
H+ [outside] + N-Acetyl-D-chondrosamine [outside] <=> H+ [inside] + N-Acetyl-D-chondrosamine [inside] (rxn11396; gapfilling)
H+ [outside] + beta-Methylglucoside [outside] <=> H+ [inside] + beta-Methylglucoside [inside] (rxn11397; gapfilling)
2 H+ [outside] + meso-Tartrate [outside] <=> 2 H+ [inside] + meso-Tartrate [inside] (rxn11398; gapfilling)
H+ [outside] + L-Gulonolactone [outside] <=> H+ [inside] + L-Gulonolactone [inside] (rxn11399; gapfilling)
H+ [outside] + 2',3'-Cyclic AMP [outside] <=> H+ [inside] + 2',3'-Cyclic AMP [inside] (rxn11400; gapfilling)
H+ [outside] + 2',3'-Cyclic CMP [outside] <=> H+ [inside] + 2',3'-Cyclic CMP [inside] (rxn11401; gapfilling)
H+ [outside] + 2',3'-Cyclic UMP [outside] <=> H+ [inside] + 2',3'-Cyclic UMP [inside] (rxn11402; gapfilling)
H+ [outside] + Uridine 2'-phosphate [outside] <=> H+ [inside] + Uridine 2'-phosphate [inside] (rxn11403; gapfilling)
H+ [outside] + Methyl beta-D-galactoside [outside] <=> H+ [inside] + Methyl beta-D-galactoside [inside] (rxn11404; gapfilling)
2 H+ [outside] + N-Carbamyl-L-glutamate [outside] <=> 2 H+ [inside] + N-Carbamyl-L-glutamate [inside] (rxn11406; gapfilling)
H+ [outside] + L-Threonine phosphate [outside] <=> H+ [inside] + L-Threonine phosphate [inside] (rxn11407; gapfilling)
4-Hydroxy-benzylalcohol [outside] <=> 4-Hydroxy-benzylalcohol [inside] (rxn12376; gapfilling)
Anthranilate [outside] <=> Anthranilate [inside] (rxn12383; gapfilling)
Phenylcarbinol [outside] <=> Phenylcarbinol [inside] (rxn12384; gapfilling)
SALC [outside] <=> SALC [inside] (rxn12401; gapfilling)
Octane [outside] <=> Octane [inside] (rxn12402; gapfilling)
D-Aspartate [outside] <=> D-Aspartate [inside] (rxn12404; gapfilling)
4-Guanidinobutanoate [outside] <=> 4-Guanidinobutanoate [inside] (rxn12407; gapfilling)
benzylacetate [outside] <=> benzylacetate [inside] (rxn12408; gapfilling)
ethylsalicylate [outside] <=> ethylsalicylate [inside] (rxn12409; gapfilling)
Aspirin [outside] <=> Aspirin [inside] (rxn12410; gapfilling)
4-hydroxybenzylacetate [outside] <=> 4-hydroxybenzylacetate [inside] (rxn12411; gapfilling)
Dihydrocaffeic acid [outside] <=> Dihydrocaffeic acid [inside] (rxn12412; gapfilling)
Fe [outside] <=> Fe [inside] (rxn12420; gapfilling)
H2O [inside] + ATP [inside] + Toluol [outside] <=> ADP [inside] + Phosphate [inside] + H+ [inside] + Toluol [inside] (rxn12443; gapfilling)
2 H+ [outside] + Carbamoylphosphate [outside] <=> 2 H+ [inside] + Carbamoylphosphate [inside] (rxn12519; gapfilling)
H+ [outside] + D-Allose [outside] <=> H+ [inside] + D-Allose [inside] (rxn12520; gapfilling)
H+ [outside] + D-Threonine [outside] <=> H+ [inside] + D-Threonine [inside] (rxn12521; gapfilling)
H+ [outside] + 2-Oxobutyrate [outside] <=> H+ [inside] + 2-Oxobutyrate [inside] (rxn12522; gapfilling)
H+ [outside] + ala-L-glu-L [outside] <=> H+ [inside] + ala-L-glu-L [inside] (rxn12523; gapfilling)
H+ [outside] + alpha-Methyl-D-glucoside [outside] <=> H+ [inside] + alpha-Methyl-D-glucoside [inside] (rxn12524; gapfilling)
H+ [outside] + MEK [outside] <=> H+ [inside] + MEK [inside] (rxn12525; gapfilling)
H+ [inside] + GLUM [outside] <=> H+ [outside] + GLUM [inside] (rxn12526; gapfilling)
H+ [inside] + Lanthionine [outside] <=> H+ [outside] + Lanthionine [inside] (rxn12527; gapfilling)
H+ [outside] + Acetylcysteine [outside] <=> H+ [inside] + Acetylcysteine [inside] (rxn12528; gapfilling)
H+ [outside] + Glycerol [outside] <=> H+ [inside] + Glycerol [inside] (rxn12529; gapfilling)
H+ [outside] + D-Aspartate [outside] <=> H+ [inside] + D-Aspartate [inside] (rxn12530; gapfilling)
H+ [outside] + D-Methionine [outside] <=> H+ [inside] + D-Methionine [inside] (rxn12531; gapfilling)
H+ [outside] + Xylitol [outside] <=> H+ [inside] + Xylitol [inside] (rxn12532; gapfilling)
H+ [inside] + Phenethylamine [outside] <=> H+ [outside] + Phenethylamine [inside] (rxn12533; gapfilling)
H+ [outside] + Djenkolate [outside] <=> H+ [inside] + Djenkolate [inside] (rxn12534; gapfilling)
H+ [outside] + Isethionate [outside] <=> H+ [inside] + Isethionate [inside] (rxn12535; gapfilling)
H+ [outside] + sorbate [outside] <=> H+ [inside] + sorbate [inside] (rxn12536; gapfilling)
H+ [outside] + D-fructose-6-phosphate [outside] <=> H+ [inside] + D-fructose-6-phosphate [inside] (rxn12537; gapfilling)
H+ [outside] + Tween 80 [outside] <=> H+ [inside] + Tween 80 [inside] (rxn12538; gapfilling)
H+ [outside] + Ethionine [outside] <=> H+ [inside] + Ethionine [inside] (rxn12541; gapfilling)
H+ [outside] + gly-asn-L [outside] <=> H+ [inside] + gly-asn-L [inside] (rxn12542; gapfilling)
2 H+ [outside] + sebacate [outside] <=> 2 H+ [inside] + sebacate [inside] (rxn12543; gapfilling)
H+ [outside] + met-L-ala-L [outside] <=> H+ [inside] + met-L-ala-L [inside] (rxn12544; gapfilling)
3 H+ [outside] + 3-Oxalomalate [outside] <=> 3 H+ [inside] + 3-Oxalomalate [inside] (rxn12545; gapfilling)
H+ [outside] + Lactitol dihydrate [outside] <=> H+ [inside] + Lactitol dihydrate [inside] (rxn12546; gapfilling)
H+ [outside] + 2',3'-Cyclic GMP [outside] <=> H+ [inside] + 2',3'-Cyclic GMP [inside] (rxn12547; gapfilling)
H+ [outside] + Amylotriose [outside] <=> H+ [inside] + Amylotriose [inside] (rxn12548; gapfilling)
H+ [outside] + 4-Hydroxybenzoate [outside] <=> H+ [inside] + 4-Hydroxybenzoate [inside] (rxn12549; gapfilling)
H+ [outside] + 2-Oxovalerate [outside] <=> H+ [inside] + 2-Oxovalerate [inside] (rxn12550; gapfilling)
H+ [outside] + D-Lyxitol [outside] <=> H+ [inside] + D-Lyxitol [inside] (rxn12551; gapfilling)
H+ [outside] + Gly-Met [outside] <=> H+ [inside] + Gly-Met [inside] (rxn12552; gapfilling)
H+ [outside] + Glycerone [outside] <=> H+ [inside] + Glycerone [inside] (rxn12553; gapfilling)
H+ [outside] + Taurine [outside] <=> H+ [inside] + Taurine [inside] (rxn12554; gapfilling)
H+ [outside] + Gly-Gln [outside] <=> H+ [inside] + Gly-Gln [inside] (rxn12555; gapfilling)
H+ [outside] + Decanoate [outside] <=> H+ [inside] + Decanoate [inside] (rxn12556; gapfilling)
2 H+ [outside] + S-Citramalate [outside] <=> 2 H+ [inside] + S-Citramalate [inside] (rxn12557; gapfilling)
2 H+ [outside] + Ala-Leu [outside] <=> 2 H+ [inside] + Ala-Leu [inside] (rxn12558; gapfilling)
H+ [outside] + butanesulfonate [outside] <=> H+ [inside] + butanesulfonate [inside] (rxn12559; gapfilling)
H+ [outside] + Hypotaurine [outside] <=> H+ [inside] + Hypotaurine [inside] (rxn12560; gapfilling)
H+ [outside] + 3-Hydroxyisobutyrate [outside] <=> H+ [inside] + 3-Hydroxyisobutyrate [inside] (rxn12561; gapfilling)
2 H+ [outside] + Itaconate [outside] <=> 2 H+ [inside] + Itaconate [inside] (rxn12562; gapfilling)
H+ [outside] + Acetamide [outside] <=> H+ [inside] + Acetamide [inside] (rxn12563; gapfilling)
H+ [outside] + Biuret [outside] <=> H+ [inside] + Biuret [inside] (rxn12564; gapfilling)
H+ [outside] + 4-Hydroxybutanoate [outside] <=> H+ [inside] + 4-Hydroxybutanoate [inside] (rxn12565; gapfilling)
H+ [outside] + 5-Aminopentanoate [outside] <=> H+ [inside] + 5-Aminopentanoate [inside] (rxn12566; gapfilling)
H+ [inside] + 3-Sulfinoalanine [outside] <=> H+ [outside] + 3-Sulfinoalanine [inside] (rxn12567; gapfilling)
2 H+ [outside] + Ala-Gln [outside] <=> 2 H+ [inside] + Ala-Gln [inside] (rxn12568; gapfilling)